Drug group: Xanthin oxidase inhibitor
KEGG drug group DG03130

Class:
* Musculo-skeletal system agent

Members:
* Allopurinol
* D00224  Allopurinol (JP18/USP/INN)  <JP/US>
* D07564  Allopurinol sodium  <US>
* D07278  Tisopurine (INN)
* Febuxostat
* D01206  Febuxostat (JAN/USAN/INN)  <JP/US>
* D11081  Febuxostat hydrate (JAN)  <JP/US>
* D09786  Topiroxostat (JAN/INN)  <JP>
* D02365  Oxypurinol (USAN); Oxipurinol (INN)
* D02896  Amflutizole (USAN/INN)

Comment:
* Gout suppressant
